IRS1 (Homo sapiens): relations recorded in PhosphoSitePlus

IRS1 has its phosphorylation controlled by AKT1 [PMID 17360977, 17640984, 19651622, 20363803, 20594869, 21712546 and 10 more]; ATR [PMID 9312143, 18077418, 18952604, 20363803, 20736484, 22424773 and 5 more]; IGF1R [PMID 7758431, 7935386, 8530377, 11259577, 11416002, 12525499 and 17 more]; IKBKB [PMID 11160134, 12351658, 12510059, 12555073, 14769130, 15001544 and 28 more]; INSR [PMID 7935386, 8530377, 11259577, 11897402, 15734146, 16307172 and 7 more]; MAPK1 [PMID 12765939, 14769130, 15306821, 15576463, 15604215, 16020478 and 31 more]; MAPK3 [PMID 9335553, 12510059, 12917346, 14769130, 15001544, 15044323 and 14 more]; MAPK8 [PMID 11160134, 12351658, 12510059, 12555073, 14769130, 15001544 and 28 more]; MET [PMID 7935386, 8530377, 11259577, 11416002, 12525499, 14556646 and 19 more]; MTOR [PMID 11287630, 12765939, 14769130, 15249583, 15306821, 15576463 and 34 more]; PIM1 [PMID 15364919, 16020478, 16914728, 17360977, 17709744, 18220336 and 27 more]; PIM2 [PMID 15364919, 16020478, 16914728, 17360977, 17709744, 18220336 and 27 more]; PIM3 [PMID 15364919, 16020478, 16914728, 17360977, 17709744, 18220336 and 27 more]; PLK1 [PMID 15849359, 36925548]; PRKAA1 [PMID 12624099, 17459875, 20135346, 20363874, 35731713]; PRKCB [PMID 14583092, 15516986, 16129678, 16611834, 17360977, 20594869 and 8 more]; PRKCD [PMID 12006582, 12409308, 14556646, 14583092, 15143153, 15199052 and 34 more]; PRKCQ [PMID 15364919, 16020478, 16914728, 17360977, 17709744, 18220336 and 27 more]; PRKCZ [PMID 14583092, 15516986, 16129678, 16611834, 17360977, 20594869 and 8 more]; RPS6KB1 [PMID 9312143, 11287630, 12006582, 12409308, 12765939, 14556646 and 79 more].
IRS1 has its state changed by IGF1R [PMID 7534289, 7758431, 7876259, 7935386, 8530377, 8621590 and 30 more]; INSR [PMID 7935386, 8530377, 11259577, 11897402, 15734146, 16307172 and 8 more]; MAPK1 [PMID 7739560, 8816480, 12765939, 14769130, 15306821, 15576463 and 33 more]; MAPK3 [PMID 7739560, 8816480, 9335553, 12510059, 12917346, 14769130 and 16 more].